Organism: Bos taurus
Type: enzyme
General function: Inorganic ion transport and metabolism
Specific function: (1) Kininogens are inhibitors of thiol proteases; (2) HMW-kininogen plays an important role in blood coagulation by helping to position optimally prekallikrein and factor XI next to factor XII; (3) HMW-kininogen inhibits the thrombin- and plasmin-induced aggregation of thrombocytes; (4) the active peptide bradykinin that is released from HMW-kininogen shows a variety of physiological effects: (4A) influence in smooth muscle contraction, (4B) induction of hypotension, (4C) natriuresis and diuresis, (4D) decrease in blood glucose level, (4E) it is a mediator of inflammation and causes (4E1) increase in vascular permeability, (4E2) stimulation of nociceptors (4E3) release of other mediators of inflammation (e.g. prostaglandins), (4F) it has a cardioprotective effect (directly via bradykinin action, indirectly via endothelium-derived relaxing factor action); (5) LMW-kininogen inhibits the aggregation of thrombocytes; (6) LMW-kininogen is in contrast to HMW-kininogen not involved in blood clotting.

Associated metabolites:
D-Glucose; Bradykinin

Protein: Kininogen-2 (gene KNG2, UniProt P01045, BMDBP00913)